Regulon: SO4326 regulon
Species: Shewanella woodyi ATCC 51908
Database: RegPrecise 3
Biological process: Multidrug resistance
Regulator family: TetR
Regulator locus tag: Swoo_0467
Regulog: SO4326 - Shewanellaceae
Regulator type: Transcription factor
Regulation mode: repressor
Size: 3 genes in 1 operons
Method: comparative genomics reconstruction; positions are relative to the first gene's start codon

Regulated operons:
Operon vexR-vexB-vexA
  Site: ATGAATGAACATTCATTCAC at -44 (score 6.9)
  vexR (Swoo_0467): putative bile resistance transcriptional regulator VexR, TetR family
  vexB (Swoo_0466): Probable Co/Zn/Cd efflux system membrane fusion protein
  vexA (Swoo_0465): Cation/multidrug efflux pump
